A biochemical reaction

Equation:
O-Phospho-4-hydroxy-L-threonine + 2-Oxoglutarate <=> 2-Oxo-3-hydroxy-4-phosphobutanoate + L-Glutamate

Compounds:
* L-Glutamate (C00025, C5H9NO4)
* 2-Oxoglutarate (C00026, C5H6O5)
* 2-Oxo-3-hydroxy-4-phosphobutanoate (C06054, C4H7O8P)
* O-Phospho-4-hydroxy-L-threonine (C06055, C4H10NO7P)

Substrate-product pairs:
* L-Glutamate / 2-Oxoglutarate (RC00006)
* 2-Oxo-3-hydroxy-4-phosphobutanoate / O-Phospho-4-hydroxy-L-threonine (RC00036)

Pathways:
* Vitamin B6 metabolism (map00750)
* Metabolic pathways (map01100)
* Biosynthesis of cofactors (map01240)

Modules:
* Pyridoxal phosphate biosynthesis, erythrose-4P => pyridoxal-P (M00124)

This reaction is O-phospho-4-hydroxy-L-threonine:2-oxoglutarate aminotransferase.
KEGG reaction R05085

Enzymes:
* phosphoserine transaminase (EC 2.6.1.52)

Orthologs:
* phosphoserine aminotransferase (serC, PSAT1, K00831): human PSAT1; budding yeast SER1; Arabidopsis AT2G17630, PSAT; E. coli serC

Cross-references:
* RHEA: 16576
